TIE and the canonical TGFB signaling pathway regulated by ncRNAs
Noncoding RNAs: the shot callers in tumor immune escape. Lei Liu, et al. Signal Transduct Target Ther. 2020;5:102. PMC7305134, F5

TIE and the canonical TGF-β signaling pathway regulated by ncRNAs

Possible Homo sapiens genes, matched automatically to the figure's text: TGFBR1, SMAD2, SMAD3, MIR106B, MEG3, SMURF2, SMURF1, SMAD7, SMAD4, PVT1, IFNG, TF, FOXP3
